UDP-galactopyranose mutase (glf, UniProt P37747)

Organism: Escherichia coli K-12
EC: 5.4.99.9

Reactions catalysed:
UDP-α-D-galactose <=> UDP-D-Galacto-1,4-furanose

Function:
Involved in nucleotide binding. Involved in the conversion of UDP-GalP into UDP-GalF through a 2-keto intermediate.